MNXR165060: reaction in the MetaNetX namespace

Reaction: (R)-8-oxocitronellyl enol = (-)-cis,trans-nepetalactol
Mass and charge balanced.
EC numbers: 5.5.1

The same reaction in each source database:
- MetaCyc RXN-20750: (R)-8-oxocitronellyl enol => (-)-cis,trans-nepetalactol
